A compound

[Properties]
* Formula: C13H12N4
* Exact mass: 224.1062
* Mol weight: 224.26

[Pathways]
* Pathways in cancer (map05200)
* Chemical carcinogenesis - DNA adducts (map05204)
* Chemical carcinogenesis - reactive oxygen species (map05208)
* Prostate cancer (map05215)

[Networks]
* DNA adduct formation (cancer) (nt06250)

This compound is 2-Amino-1-methyl-6-phenylimidazo[4,5-b]pyridine.
KEGG compound C16038
Also called: PhIP

[Cross-references]
* CAS: 105650-23-5
* PubChem: 47205348
* ChEBI: 76290
* PDB-CCD: PIQ[PDBj]
* J-GLOBAL: J258.694K
